A drug

## Properties
Formula: C32H29N5O2. HCl
Exact mass: 551.2088
Mol weight: 552.06

## Efficacy
Antineoplastic, Protein kinase C inhibitor

## Targets
PRKCB

## Pathways of the targets
Ras signaling pathway (hsa04014)
Pathways in cancer (hsa05200)

This drug is Enzastaurin hydrochloride (JAN/USAN).
KEGG drug D04014

## Classification
Target-based classification of drugs > Protein kinases > Serine/threonine kinases > AGC group > PRKCB

## Comment
Chemical structure group: DG03140

## Cross-references
CAS: 359017-79-1
PubChem: 47205988
LigandBox: D04014
